Relations of Homo sapiens EZR-AS1 in Comparative Toxicogenomics Database, through Pathway Commons

EZR-AS1 is affected by sodium arsenite [PMID 34032870]; triclosan [PMID 30510588].